Reaction: H2O + GABARAP-GST <-> GABARAP + GST (SABIO-RK)

Homo sapiens: Cysteine endopeptidases (EC 3.4.22), GABARAP (O95166), ATG4A (Q8WYN0). Source: Kinetics comparisons of mammalian Atg4 homologues indicate selective preferences toward diverse Atg8 substrates (PMID 21177865).
  H2O + GABARAP-GST => GABARAP + GST; tissue HEK-293A cell; recombinant; pH 7.2, 37 °C; kcat/Km(GABARAP-GST) 2460 M^-1 s^-1, concentration(GABARAP-GST) 0 to 2e-05 M, Km(GABARAP-GST) 2.08e-05 ± 7.5e-06 M
Homo sapiens: Cysteine endopeptidases (EC 3.4.22), GABARAP (O95166), ATG4B (Q9Y4P1). Source: Kinetics comparisons of mammalian Atg4 homologues indicate selective preferences toward diverse Atg8 substrates (PMID 21177865).
  H2O + GABARAP-GST => GABARAP + GST; tissue HEK-293A cell; recombinant; pH 7.2, 37 °C; kcat/Km(GABARAP-GST) 7.89e+04 M^-1 s^-1, concentration(GABARAP-GST) 0 to 2e-05 M, Km(GABARAP-GST) 5.8e-06 ± 5e-07 M
Homo sapiens: Cysteine endopeptidases (EC 3.4.22), ATG4B (Q9Y4P1), GABARAP (O95166). Source: Kinetics comparisons of mammalian Atg4 homologues indicate selective preferences toward diverse Atg8 substrates (PMID 21177865).
  H2O + GABARAP-GST => GST + GABARAP; tissue HEK-293A cell